Text mining of the figure suggests these Homo sapiens genes: DLC1, F2, F3, RHOA
Text mining of the figure suggests these Mus musculus genes: Dlc1, F2, F3, rs, Rhoa

Caption: Talin-1 interaction network in cellular mechanotransduction. (A) Kindlin is recruited to the plasma membrane via its interaction with membrane PIP2, reveals its autoinhibited conformation, binding to the integrin tail and promoting more stable active integrin conformation and enhanced ligand binding. The tail of the Kindlin recruits FAK via paxillin binding to its tail domain. Completely unfolded Talin-1 tail begins to interact with its various binding partners, R3 binds to the RIAM, and R8 interacts with DLC1, subsequently regulating the RhoA and paxillin activity. DLC1 and paxillin form a competitive interaction network, since both bind to the R8 domain. Talin-1 R13 binds to the actin. (B) With the exertion of medium intensity force, Talin-1 R3 unfolds, causing the dissociation of RIAM and exposure of the cryptic VBS, culminating in vinculin binding to unfolded R3, and actin binding to the vinculin tail. Increased protein levels of cytoskeleton-associated vinculin result in an increase in nuclear-localized YAP/TAZ levels. (C) In the presence of higher intensity force, unfolding of Talin-1 R8 causes the dissociation of DLC1 and promotes RhoA activity, consequently affecting the MLC-2 signaling pathway and YAP nuclear translocation. R3 domain unfolds completely at high intensity force and becomes a polypeptide chain that cannot bind vinculin. PIP2, phosphatidylinositol-4,5-bisphosphate; FAK, focal-adhesion kinase; RIAM, rap1-GTP interacting protein; DLC-1, deleted in liver cancer 1; RhoA, ras homolog family member A; VBS, vinculin binding site; YAP, yes-associated protein; TAZ, transcriptional coactivator with PDZ-binding motif; MLC-2, myosin light chain-2.
Paper: Talin-1 interaction network in cellular mechanotransduction (Review). Ye Zhao, et al. Int J Mol Med. 2022 May;49(5):60. PMC8930095, F2
Pathway figure: Talin-1 interaction network in cellular mechanotransduction (Review)
